# CSNK1E (casein kinase 1 epsilon)

Organism: Gallus gallus
Source: PhosphoSitePlus kinase-substrate dataset
Notation: residue and position, then seven residues on each side, with modifiable residues in lower case

Substrates (1):
- NFIL3 (nuclear factor, interleukin 3 regulated): S182 CISVIKHsPQSSMSD in Vert_IL3-reg_TF (in vivo and in vitro, human kinase)
